MNXR204201: reaction in the MetaNetX namespace

Reaction: cyclosporin A metabolite M26 [side 1] = cyclosporin A metabolite M26 [side 2]
Mass and charge balanced. Transport between compartments.
Compounds:
- cyclosporin A metabolite M26 (MNXM746095; chebi:140177), C62H111N11O14, charge 0, SMILES CC[C@@H]1NC(=O)[C@H]([C@@H]2OC(CCO)C[C@H]2C)N(C)C(=O)[C@H](C(C)C)N(C)C(=O)[C@H](CC(C)C)N(C)C(=O)[C@H](CC(C)(C)O)N(C)C(=O)[C@@H](C)NC(=O)[C@H](C)NC(=O)[C@H](CC(C)C)N(C)C(=O)[C@H](C(C)C)NC(=O)[C@H](CC(C)C)N(C)C(=O)CN(C)C1=O

The same reaction in each source database:
- VMH AM1C9CSitr: AM1c9 (cyclosporine) [endoplasmic reticulum] => AM1c9 (cyclosporine) [cytosol]
- VMH AM1C9CStev: AM1c9 (cyclosporine) [cytosol] => AM1c9 (cyclosporine) [extracellular]
